Reaction: Ciceritol [side 1] = Ciceritol [side 2]
Mass and charge balanced. Transport between compartments.

The same reaction in each source database:
- ModelSEED: O-alpha-D-galactopyranosyl-(1->6)-O-alpha-D-galactopyranosyl-(1->2)-4-O-methyl-chiro-inositol [outside] = O-alpha-D-galactopyranosyl-(1->6)-O-alpha-D-galactopyranosyl-(1->2)-4-O-methyl-chiro-inositol [inside]

Names: TRANS-RXNAVI-26433.ce.brachyexp.CPD-8049_CPD-8049

Source identifiers: ModelSEED rxn29424
MetaNetX MNXR178756
